Reaction: H+ + NADPH + Arabinose <-> NADP+ + Arabitol (SABIO-RK)

Arabidopsis thaliana: With NAD(+) or NADP(+) as acceptor (EC 1.1.1), AKR4C9 (Q0PGJ6). Source: Characterization of two novel aldo-keto reductases from Arabidopsis: expression patterns, broad substrate specificity, and an open active-site structure suggest a role in toxicant metabolism following stress (PMID 19616008).
  - H+ + Arabinose + NADPH => Arabitol + NADP+; rate law Michaelis-Menten; recombinant; pH 7, 25 °C; kcat/Km(Arabinose) 24.33 M^-1 s^-1, concentration(NADPH) 0.00015 M, Km(Arabinose) 0.00024 ± 1.9e-05 M, kcat 5.85 ± 1.05 s^-1